Regulon: LicR regulon
Species: Bacillus clausii KSM-K16
Database: RegPrecise 3
Biological process: Beta-glucosides utilization
Effector: HPr, phosphocarrier protein; LicB, lichenan-specific enzyme IIB PTS component
Regulator family: BglG
Regulator locus tag: ABC0485
Regulog: LicR - Bacillales
Regulator type: Transcription factor
Regulation mode: activator
Size: 5 genes in 1 operons
Method: comparative genomics reconstruction; positions are relative to the first gene's start codon

Regulated operons:
Operon licB-licC-licA-licH-licR
  Site: TTTTCCGTTTATATGGCTAAA at -123 (score 5.4)
  licB (ABC0481): PTS system, beta-glucosides-specific IIB component (EC 2.7.1.69); PTS system, cellobiose-specific IIB component (EC 2.7.1.69)
  licC (ABC0482): PTS system, beta-glucosides-specific IIC component (EC 2.7.1.69)
  licA (ABC0483): PTS system, beta-glucosides-specific IIA component (EC 2.7.1.69)
  licH (ABC0484): 6-phospho-beta-glucosidase (EC 3.2.1.86)
  licR (ABC0485): Transcriptional antiterminator of lichenan operon, BglG family
